PKDREJ
Organism: Homo sapiens
Identifier: Q9NTG1
Protein name: Polycystin family receptor for egg jelly

Regulation collected from pathway and interaction resources:
- AR (Androgen receptor) regulates transcription of PKDREJ [HTRIdb; PMID 20610535]

Intercellular roles and location: cell surface, intracellular, ion channel, plasma membrane, transmembrane, transporter